Slc19a2 (MGI:MGI:1928761)
Organism: Mus musculus
Type: Gene Ontology causal activity model

Annotated activities:
- Slc19a2 acts causally upstream of or within thiamine transport [direct assay: PMID 11481326]
- Slc19a2 has thiamine transmembrane transporter activity [direct assay: PMID 11481326]
Other statements:
- Slc19a2 (located in plasma membrane) [direct assay: PMID 11481326]